Relations of Homo sapiens IER5 in Comparative Toxicogenomics Database, through Pathway Commons
Gene-to-gene relations here were derived automatically, often by joining two papers through a shared chemical. They need not mean that one gene acts on the other.

IER5 changes the state of CASP3 [PMID 27186303]; PARP1 [PMID 27186303].
IER5 has its expression controlled by NOG [PMID 27188386]; RGS2 [PMID 34170685]; TP53 [PMID 15016801].
IER5 is affected by 17beta-estradiol [PMID 19167446]; 5-fluorouracil; 7,12-dimethyltetraphene [PMID 21527772]; CGP 52608 [PMID 28238834]; Copper [PMID 20971185, 24690739]; Enterolactone [PMID 19167446]; Licochalcone B [PMID 33647349]; N(alpha)-methyl-L-tryptophan [PMID 31054353]; N-acetyl-L-cysteine [PMID 18723479]; S-(1,2-dichlorovinyl)-L-cysteine [PMID 35811015]; Silver [PMID 26014281, 28959546]; Zinc deficiency [PMID 18593933]; acrylamide [PMID 32763439]; actinomycin D [PMID 21527772]; aflatoxin B1 [PMID 20106945, 21527772, 21632981, 21641981, 27153756]; all-trans-retinoic acid [PMID 20488242, 21934132, 33167477]; aristolochic acid A [PMID 33212167]; atrazine [PMID 22378314]; azathioprine [PMID 22623647]; benzo[a]pyrene [PMID 19770486, 20064835, 20106945, 21632981, 22316170, 22610609 and 3 more]; cadmium atom [PMID 33559965]; chloropicrin [PMID 26352163]; cisplatin [PMID 21532991]; cobalt dichloride [PMID 19376846, 22941251]; copper(II) chloride [PMID 17211630].
IER5 is affected by copper(II) sulfate [PMID 19549813]; coumestrol [PMID 19167446]; cyclophosphamide [PMID 21527772]; cyclosporin A [PMID 20106945, 25562108]; disulfiram [PMID 24690739]; diuron [PMID 35967413]; dorsomorphin [PMID 27188386]; elesclomol [PMID 18723479]; etoposide [PMID 21527772]; formaldehyde [PMID 20655997, 23649840]; hydrogen peroxide [PMID 20044591]; leflunomide [PMID 28988120]; lipopolysaccharide [PMID 35811015]; menadione [PMID 20044591]; methyl methanesulfonate [PMID 21527772, 23649840]; methylisothiazolinone [PMID 31629900]; methylmercury chloride [PMID 28001369]; naphthoquinone [PMID 23811387]; paracetamol [PMID 21420995]; quercetin [PMID 21632981]; rotenone [PMID 28374803, 29955902]; trichostatin A [PMID 24935251, 26272509, 27188386, 28542535]; triclosan [PMID 30510588]; tris(2-butoxyethyl) phosphate [PMID 29024780]; urethane [PMID 28818685].
IER5 is affected by valproic acid [PMID 15799026, 23179753, 27188386]; zoledronic acid [PMID 24714768].
IER5 is in a complex with RORA.